Caption: Nrf2 signaling pathway schema diagram
Paper: The complexity of the Nrf2 pathway: Beyond the antioxidant response. Ying Huang, et al. J Nutr Biochem. ;26(12):1401-1413. PMC4785809, F2
Pathway figure: Nrf2 signaling pathway schema diagram
